Current model for IL-7R regulation of survival and proliferation
Distinct Regions of the Interleukin-7 Receptor Regulate Different Bcl2 Family Members. Qiong Jiang, et al. Mol Cell Biol. 2004 Jul;24(14):6501-6513. PMC434255, F13

Current model for IL-7R regulation of survival and proliferation. IL-7 binding to the receptor brings together the α and γc chains and their associated kinases, Jak1 (bound to Box1) and Jak3, respectively. The two kinases phosphorylate one another and increase their enzymatic activity. These kinases then phosphorylate Y449, which serves as a docking site for Stat5 and additional unknown proteins that are required for synthesis of Bcl2, cytosolic retention of Bax, and cell proliferation. A second pathway leads from Jak1 (independent of Y449) and induces phosphorylation of Bad, Stat1, and Stat3.

Automatic matches of the figure's words to Homo sapiens gene names (unchecked): IL7, JAK3, JAK1, BCL2, BAX
Automatic matches of the figure's words to Mus musculus gene names (unchecked): Il7, Jak3, Jak1, Bcl2, Bax
